# Atropine (USP)
KEGG drug D00113
Also called: Atropen (TN)

## Properties
Formula: C17H23NO3
Exact mass: 289.1678
Mol weight: 289.37
Source: Atropa belladonna

## Efficacy
Mydriatic, Muscarinic acetylcholine receptor antagonist

## Pathways of the targets
Calcium signaling pathway (hsa04020)
Neuroactive ligand-receptor interaction (hsa04080)
Cholinergic synapse (hsa04725)
Gastric acid secretion (hsa04971)

## Class
Neuropsychiatric agent
DG01491  Muscarinic cholinergic receptor antagonist

## Classification
Anatomical Therapeutic Chemical (ATC) classification > A ALIMENTARY TRACT AND METABOLISM > A03 DRUGS FOR FUNCTIONAL GASTROINTESTINAL DISORDERS > A03B BELLADONNA AND DERIVATIVES, PLAIN > A03BA Belladonna alkaloids, tertiary amines > A03BA01 Atropine
Anatomical Therapeutic Chemical (ATC) classification > S SENSORY ORGANS > S01 OPHTHALMOLOGICALS > S01F MYDRIATICS AND CYCLOPLEGICS > S01FA Anticholinergics > S01FA01 Atropine
Drug groups > Neuropsychiatric agent > DG01491  Muscarinic cholinergic receptor antagonist > DG00052  Atropine
Target-based classification of drugs > G Protein-coupled receptors > Rhodopsin family > Acetylcholine (muscarinic) > CHRM

## Comment
Tropane derivative
Same as: C01479
ATC code: A03BA01 S01FA01
Chemical structure group: DG00052
Product (DG00052): D00113<US> D02069<JP/US>
Product (mixture): D12759<US>

## Cross-references
CAS: 51-55-8
PubChem: 7847181
LigandBox: D00113
NIKKAJI: J231.179H
